2-Hydroxy-5-methyl-cis,cis-muconate (cpd04651) in ModelSEED biochemistry

formula C7H6O5, charge -2, mass 170.0; SMILES C/C(=C/C=C(/O)C(=O)[O-])C(=O)[O-]; InChIKey PQXOJASKFLIATD-VOERYJCWSA-L

KEGG C07478; BiGG hmccm

Formed in:
- H2O + NAD + 2-Hydroxy-5-methyl-cis,cis-muconic semialdehyde => NADH + 2 H+ + 2-Hydroxy-5-methyl-cis,cis-muconate (rxn03654, EC 1.2.1.32)
Consumed in:
- 2-Hydroxy-5-methyl-cis,cis-muconate <=> 2-Oxo-5-methyl-cis-muconate (rxn03690, EC 5.3.2.-)